EC 1.1.1.325: sepiapterin reductase (L-threo-7,8-dihydrobiopterin-forming) (BRENDA)
Reaction: L-threo-7,8-dihydrobiopterin + NADP+ = sepiapterin + NADPH + H+
Class: Oxidoreductases > Acting on the CH-OH group of donors > With NAD+ or NADP+ as acceptor
Synonyms: MDSPR, sepiapterin reductase, SPR

Protein:
- Chlorobaculum tepidum [Cho 1999, Supangat 2005]
- A0A172EJV6; Musca domestica [Tang 2016]

Natural substrates and products:
- 6-pyruvoyl-5,6,7,8-tetrahydropterin + 3 NADPH + 3 H+ -> L-threo-7,8-dihydrobiopterin + 3 NADP+; Chlorobaculum tepidum [Supangat 2005]
- 6-pyruvoyl-5,6,7,8-tetrahydropterin + NADPH + H+ -> L-threo-7,8-dihydrobiopterin + NADP+; Chlorobaculum tepidum [Cho 1999]

Substrates and products:
- the enzyme also shows activity with D-threo-dihydrobiopterin, L-threo-dihydroneopterin, and dihydrotepidopterin, and low activity with L-erythro-dihydrobiopterin; Chlorobaculum tepidum [Cho 1999]
- diacetyl + NADPH + H+ -> ? + NADP+; Chlorobaculum tepidum [Cho 1999]
- L-threo-7,8-dihydrobiopterin + NADP+ <=> sepiapterin + NADPH + H+; Chlorobaculum tepidum [Cho 1999]
- sepiapterin + NADPH + H+ -> L-threo-7,8-dihydrobiopterin + NADP+; Musca domestica [Tang 2016]
- sepiapterin + NADPH + H+ -> tetrahydrobiopterin + NADP+ (product: no stereochemic specification in the publication); Musca domestica [Tang 2016]

Cofactors:
- NADPH; Chlorobaculum tepidum, Musca domestica [Cho 1999, Tang 2016]
- NADPH (dependent on); Chlorobaculum tepidum [Supangat 2005]

Inhibitors (-):
- N-acetylserotonin and melatonin are no inhibitors; Chlorobaculum tepidum [Cho 1999]
- N-acetyldopamine; Chlorobaculum tepidum [Cho 1999]

Ki:
- 0.4 mM for N-acetyldopamine (pH 8.8, 45°C); Chlorobaculum tepidum [Cho 1999]

KM:
- 0.0062 mM for NADPH (pH 8.8, 45°C); Chlorobaculum tepidum [Cho 1999]
- 0.021 mM for sepiapterin (pH 8.8, 45°C); Chlorobaculum tepidum [Cho 1999]
- 0.0235 mM for sepiapterin (pH 6.4, 37°C); Musca domestica [Tang 2016]
- 0.0235 mM for sepiapterin (pH 6.4, 37°C, recombinant enzyme); Musca domestica [Tang 2016]
- 4 mM for diacetyl (pH 8.8, 45°C); Chlorobaculum tepidum [Cho 1999]

kcat:
- 5 s-1 for NADPH (pH 8.8, 45°C); Chlorobaculum tepidum [Cho 1999]
- 5 s-1 for sepiapterin (pH 8.8, 45°C); Chlorobaculum tepidum [Cho 1999]

Function:
- alignment of amino acid sequences near the N-termini of sepiapterin reductases from various sources, overview; Chlorobaculum tepidum [Cho 1999]
- metabolism (sepiapterin reductase (SPR) catalyzes the final steps of tetrahydrobiopterin (BH4) biosynthesis); Musca domestica [Tang 2016]
- physiological function (sepiapterin reductase (SPR) catalyzes the final steps of tetrahydrobiopterin (BH4) biosynthesis. BH4 is an essential cofactor for aromatic acid hydroxylases and nitric oxide synthase. BH4 deficiency causes endothelial dysfunction, such as hypertension, atherosclerosis, diabetes, etc.); Musca domestica [Tang 2016]

Expression:
- up-regulated (infection with Escherichia coli induces the enzyme in Musca domestica larvae, highest after 24 h); Musca domestica [Tang 2016]

Localisation:
- cytosol; Chlorobaculum tepidum [Cho 1999]

Source tissue:
- during the development of Musca domestica, the expression of MDSPR in the larvae is higher than other developmental stages; Musca domestica [Tang 2016]
- body wall; Musca domestica [Tang 2016]
- body wall (larval); Musca domestica [Tang 2016]
- fat body; Musca domestica [Tang 2016]
- fat body (larval); Musca domestica [Tang 2016]
- larva; Musca domestica [Tang 2016]
- malpighian tubule; Musca domestica [Tang 2016]
- malpighian tubule (larval); Musca domestica [Tang 2016]
- midgut (highest expression); Musca domestica [Tang 2016]
- midgut (larval, high enzyme level); Musca domestica [Tang 2016]
- trachea; Musca domestica [Tang 2016]
- trachea (larval); Musca domestica [Tang 2016]

Subunits:
- x * 51000, SDS-PAGE, recombinant fusion protein, x * 31494, calculated; Musca domestica [Tang 2016]
- x * 51000, soluble recombinant His-tagged enzyme, SDS-PAGE; Musca domestica [Tang 2016]
- homodimer (2 * 26000, SDS-PAGE); Chlorobaculum tepidum [Cho 1999]

Molecular weight:
- 26000 Da (2 * 26000, SDS-PAGE); Chlorobaculum tepidum [Cho 1999]
- 31494 Da; Musca domestica [Tang 2016]
- 51000 Da; Musca domestica [Tang 2016]
- 55000 Da (gel filtration); Chlorobaculum tepidum [Cho 1999]

pH optimum:
- 4; Musca domestica [Tang 2016]
- 4 (recombinant enzyme); Musca domestica [Tang 2016]
- 8.8; Chlorobaculum tepidum [Cho 1999]

pH range:
- 2.5-12 (activity range, profile overview, recombinant His-tagged enzyme, over 50% of maximal activity at pH 3.0-11.0); Musca domestica [Tang 2016]

Temperature optimum:
- 50 °C; Chlorobaculum tepidum, Musca domestica [Cho 1999, Tang 2016]
- 50 °C (recombinant enzyme); Musca domestica [Tang 2016]

Temperature range:
- 20-90 °C (activity range, profile overview, recombinant His-tagged enzyme, over 50% of maximal activity at 30-85°C); Musca domestica [Tang 2016]

Stability:
- stability of the purified enzyme disappears in sodium citrate buffer and potassium phosphate buffer for 24 h at 4°C, it increases continuously in Tris-HCl buffer and in glycine/NaOH buffer; Chlorobaculum tepidum [Cho 1999]

Crystal structure:
- purified recombinant His-tagged wild-type and selenomethionine-substituted enzymes, hanging drop vapour diffusion method at 18°C, mixing of 0.004 ml of protein solution containing 10 mg/ml in 20 mM Tris-HCl, pH 8.0, by ultrafiltration, with 0.001 ml of reservoir solution containing 0.2 M MgCl2, 0.1 M Tris-HCl, pH 8.5, 34% PEG 400, and 0.2 M guanidine hydrochloride, screening and method optimization, crystals of the wild-type enzyme are soaked in reservoir solution containing 1 mM NADP+ and 1 mM sepiapterin or containing 1 mM NADP+ and 1 mM N-acetylserotonin, respectively, X-ray diffraction structure determination and analysis at 2.1 A resolution; Chlorobaculum tepidum [Supangat 2005]

Cloning:
- expression in Escherichia coli; Musca domestica [Tang 2016]
- expression of His-tagged wild-type and selenomethionine-substituted enzymes in Escherichia coli strain BL21(DE3); Chlorobaculum tepidum [Supangat 2005]
- subtractive cDNA library screening, DNA and amino acid sequence determination and analysis, sequence comparisons, phylogenetic tree, recombinant expression of His-tagged enzyme in Escherichia coli strain BL21(DE3); Musca domestica [Tang 2016]

Purification:
- native enzyme 533fold from cytosol by ammonium sulfate fractionation, anion exchange chromatography, and gel filtration followed by affinity chromatography, another different step of anion exchange chromatography, and ultrafiltration; Chlorobaculum tepidum [Cho 1999]
- recombinant His-tagged enzyme from Escherichia coli strain BL21(DE3); Musca domestica [Tang 2016]
- recombinant His-tagged wild-type and selenomethionine-substituted enzymes from Escherichia coli strain BL21(DE3) by nickel affinity chromatography, ultrafiltration, anion exchange chromatography, and gel filtration; Chlorobaculum tepidum [Supangat 2005]

Names used:
- MDSPR; Musca domestica [Tang 2016]
- sepiapterin reductase; Chlorobaculum tepidum, Musca domestica [Cho 1999, Supangat 2005, Tang 2016]
- SPR; Musca domestica [Tang 2016]

References:
[Cho 1999] Cho, S.H.; Na, J.U.; Youn, H.; Hwang, C.S.; Lee, C.H.; Kang, S.O. Sepiapterin reductase producing L-threo-dihydrobiopterin from Chlorobium tepidum (1999), Biochem. J., 340, 497-503.
[Supangat 2005] Supangat, S.; Choi, Y.K.; Park, Y.S.; Son, D.; Han, C.D.; Lee, K.H. Expression, purification, crystallization and preliminary X-ray analysis of sepiapterin reductase from Chlorobium tepidum (2005), Acta Crystallogr. Sect. F, 61, 202-204.
[Tang 2016] Tang, Y.; Pei, Z.; Liu, L.; Wang, D.; Kong, L.; Liu, S.; Jiang, X.; Gao, Y.; Ma, H. Expression and enzyme activity detection of a sepiapterin reductase gene from Musca domestica larva (2016), Appl. Biochem. Biotechnol., 181, 604-612.